Organism: Shigella sonnei

Member: Alanine racemase, biosynthetic, gene alr, UniProt Q93HP9, EC 5.1.1.1
  L-alanine = D-alanine [RHEA:20249]
  Cofactors: pyridoxal 5'-phosphate
  Function: Catalyzes the interconversion of L-alanine and D-alanine.

Pathway: peptidoglycan biosynthesis (cell wall biogenesis) in Shigella sonnei.
